Model Schematic
Mathematical Model Predicts Effective Strategies to Inhibit VEGF-eNOS Signaling. Qianhui Wu, et al. J Clin Med. 2020 May;9(5):1255. PMC7287924, F1

Model Schematic. (a) Receptor module. The signaling pathway begins with VEGF binding to receptor R2. Ligated R2 undergoes autophosphorylation and triggers the phosphorylation of Src and PLCγ. (b) Calcium module. Active PLCγ converts PIP2 to IP3 through hydrolysis. IP3 binds to its receptor on the ER membrane and induces Ca2+ release into the cytosol. The ER store Ca2+ depletion triggers further Ca2+ entry through the CRAC channel which is quickly balanced by several homeostatic mechanisms. (c) eNOS module. Ca2+ binds to and activates CaM, which in turn activates eNOS. eNOS converts its substrate arginine to citrulline, producing NO. (d) Src/Akt/Hsp90 module. Active Src activates Akt and the chaperon protein Hsp90. Hsp90 facilitates Akt association with eNOS, which results in eNOS phosphorylation. The binding of eNOS with Hsp90 and phosphorylation of eNOS both enhance eNOS activity. (e) sGC module. NO triggers cGMP synthesis from GTP. cGMP is degraded by PDE. TSP1 sequesters VEGF in the extracellular space and binds to its own receptor CD47 on the EC membrane, disrupting the coupling of CD47 and R2. Furthermore, TSP1 has been shown to reduce VEGF-induced activation of R2, Akt, and eNOS, agonist-stimulated Ca2+ increase, basal eNOS activity, and basal or VEGF/agonist-induced cGMP production. The signaling species observed to be affected by TSP1 are highlighted in blue. Shading indicates the relative location of reactions in the network. Light red: Src/Akt/Hsp90; light purple: Ca2+ system; light blue: eNOS activity; light green: sGC activity. Abbreviations: Akt, protein kinase B; CaM, Calmodulin; cGMP, Cyclic Guanosine Monophosphate; Cit, Citrulline; CRAC, Calcium Release-Activated Channels; eNOS, Endothelial Nitric Oxide Synthase; EC, Endothelial Cell; ER, Endoplasmic Reticulum; GMP, Guanosine Monophosphate; GTP, Guanosine Triphosphate; Hsp90, Heat Shock Protein 90; IP3, Inositol 1,4,5-Trisphosphate; PDE, Phosphodiesterase; PLCγ, Phospholipase C, Gamma; PIP2, Phosphatidylinositol 4,5-Bisphosphate; PMCA, Plasma Membrane Ca2+ Atpase; NO, Nitric Oxide; SERCA, Sarco/Endoplasmic Reticulum Ca2+-Atpase; sGC, Soluble Guanylate Cyclase; sGC *, activated Soluble Guanylate Cyclase; Src, proto-oncogene tyrosine kinase Src; TSP1, Thrombospondin-1; VEGF, Vascular Endothelial Growth Factor; VEGFR2 or R2, Vascular Endothelial Growth Factor Receptor 2.

Possible Homo sapiens genes, matched automatically to the figure's text: CD47, SRC, CIT
Possible Mus musculus genes, matched automatically to the figure's text: Tsp1, Cd47, Src, Cit
